# Ornithine carbamoyltransferase (gene ARGF, UniProt Q2NI83, HMDBP12487); also called OTCase

Organism: Methanosphaera stadtmanae DSM 3091
EC: 2.1.3.3
Specific function: Reversibly catalyzes the transfer of the carbamoyl group from carbamoyl phosphate (CP) to the N(epsilon) atom of ornithine (ORN) to produce L-citrulline.
Domains: OTCace (PF00185), OTCace_N (PF02729)

## Pathways
Arginine biosynthesis (map00220); Biosynthesis of amino acids (map01230); Biosynthesis of secondary metabolites (map01110); L-arginine biosynthesis

## Associated metabolites
Carbamoyl

## Gene Ontology
Biological process: arginine biosynthetic process
Cellular component: cytoplasm
Molecular function: amino acid binding; ornithine carbamoyltransferase activity

## References
PMID 16385054